a trans-delta2-cis,cis-delta13,25-C44:3-[acp] (cpd28619) in ModelSEED biochemistry

formula C58H106N3O9PR2S, charge 0; SMILES *[NH2+][C@@H](COP(=O)([O-])OCC(C)(C)[C@@H](O)C(=O)NCCC(=O)NCCSC(=O)/C=C/CCCCCCCCC/C=C\CCCCCCCCCC/C=C\CCCCCCCCCCCCCCCCCC)C(*)=O

Synonyms: trans-D2-cis-cis-D13-25-C44-3-ACPs

MetaCyc trans-D2-cis-cis-D13-25-C44-3-ACPs

Formed in:
- a cis,cis-delta13,25-3-hydroxyC44:2-[acp] <=> H2O + a trans-delta2-cis,cis-delta13,25-C44:3-[acp] (rxn26613)
Consumed in:
- NADH + H+ + a trans-delta2-cis,cis-delta13,25-C44:3-[acp] <=> NAD + a cis,cis-delta13,25-C44:2-[acp] (rxn26628, EC 1.3.1.10)